Pathway figure: TRIM14 plays a double-edged role in cancer
Paper: Emerging discoveries on the role of TRIM14: from diseases to immune regulation. Xinhao Li, et al. Cell Death Discov. 2024;10(NA). PMC11668870, F2
Possible Homo sapiens genes, matched automatically to the figure's text: IRF3, STAT3, ELFN1-AS1, TBK1, FUS, TCF19, CGAS, DVL2, MGMT, TRIM14, BAX, MTOR

Caption: A TRIM14 exerts a pro-cancer effect through various signaling pathways, with its expression being modulated by multiple RNA species. B TRIM14 can promote the IFN-γ/JAK/ STAT1 axis, inhibit the GFAT1/HBP axis, and enhance hypoxia-induced apoptosis, thereby functioning as a tumor suppressor in NSCLC
